One subsystem of Swainston2016 - Reconstruction of human metabolic network (Recon 2.2) (BioModels MODEL1603150001), a genome-scale metabolic model of Homo sapiens: 40 reactions and 77 genes.

1. alcohol dehydrogenase, forward rxn (ethanol -> acetaldehyde), EC 1.1.1.1
   NAD(1-) + ethanol => proton + NADH(2-) + acetaldehyde  (cytoplasm)
   Genes: ADHFE1 or (ADH1A and ADH1B) or (ADH1A and ADH1C) or ADH1A or (ADH1B and ADH1C) or ADH1B or ADH1C or ADH4 or ADH5 or ADH6 or ADH7 or PTGR3
   Evidence: PMID 11762128, 12592711

2. aldehyde dehydrogenase (acetaldehyde, NAD), EC 1.2.1.3
   water + NAD(1-) + acetaldehyde => 2 proton + NADH(2-) + acetate  (cytoplasm)
   Genes: ALDH1A2 or ALDH1A1 or ALDH3A2 or ALDH3A1 or ALDH1B1 or ALDH1A3 or ALDH3B1 or ALDH3B2 or ALDH9A1 or ALDH7A1
   Evidence: PMID 12616643
   Note: Only acetaldehyde considered for now. See also 1.2.1.4. Wide specificity, including oxidation of D-glucuronolactone to D-glucarate. Formerly EC 1.1.1.70; r0176

3. acetyl-CoA synthetase, EC 6.2.1.1
   ATP(4-) + coenzyme A(4-) + acetate => AMP(2-) + diphosphate(3-) + acetyl-CoA(4-)  (cytoplasm)
   Genes: ACSS2 or AACS
   Evidence: PMID 10843999, 12623130

4. glyceraldehyde-3-phosphate dehydrogenase, EC 1.2.1.12
   hydrogenphosphate + NAD(1-) + glyceraldehyde 3-phosphate(2-) <=> proton + NADH(2-) + 3-phosphonato-D-glyceroyl phosphate(4-)  (cytoplasm)
   Genes: GAPDHS or GAPDH
   Evidence: PMID 10714828
   Note: SMP. Same reaction as GAPDH, but localied to spermatids. NOTE: I think "glyceroyl" in this and many other reactions should be "glycerol". There are "glyceroyl" compounds, but I don't think that is what is intended here.

5. acylphosphatase, EC 3.6.1.7
   water + 3-phosphonato-D-glyceroyl phosphate(4-) => proton + hydrogenphosphate + 3-phosphonato-D-glycerate(3-)  (cytoplasm)
   Genes: ACYP1 or ACYP2 or RWDD2A
   Evidence: PMID 3039264, 7796909
   Note: Reaction from KEGG: an acylphosphate + H2O -> a carboxylate + phosphate

6. phosphoglycerate kinase, EC 2.7.2.3
   ATP(4-) + 3-phosphonato-D-glycerate(3-) <=> ADP(3-) + 3-phosphonato-D-glyceroyl phosphate(4-)  (cytoplasm)
   Genes: PGK1 or PGK2

7. Diphosphoglyceromutase, EC 5.4.2.1
   3-phosphonato-D-glyceroyl phosphate(4-) => proton + 2,3-bisphosphonato-D-glycerate(5-)  (cytoplasm)
   Genes: BPGM or PGAM1 or PGAM2
   Evidence: PMID 15949708, 17052986

8. Diphosphoglycerate phosphatase, EC 5.4.2.4
   water + 2,3-bisphosphonato-D-glycerate(5-) => hydrogenphosphate + 3-phosphonato-D-glycerate(3-)  (cytoplasm)
   Genes: BPGM or PGAM1 or PGAM2
   Evidence: PMID 15949708, 17052986
   Note: added EC num; also EC 5.4.2.4 -- NCD

9. phosphoglycerate mutase, EC 5.4.2.1
   2-phosphonato-D-glycerate(3-) <=> 3-phosphonato-D-glycerate(3-)  (cytoplasm)
   Genes: BPGM or PGAM1 or PGAM2
   Evidence: PMID 254224, 28245076, 28245077

10. pyruvate kinase, EC 2.7.1.40
   ADP(3-) + proton + phosphoenolpyruvate => ATP(4-) + pyruvate  (cytoplasm)
   Genes: PKM or PKLR or PKM or PKLR or PKM

11. hexokinase (D-glucose:ATP), EC 2.7.1.1, 2.7.1.2
   ATP(4-) + D-glucopyranose => ADP(3-) + proton + D-glucopyranose 6-phosphate(2-)  (cytoplasm)
   Genes: HKDC1 or GCK or HK1 or HK2 or HK3

12. glucose-6-phosphate isomerase, EC 5.3.1.9
   D-glucopyranose 6-phosphate(2-) <=> D-fructose 6-phosphate(2-)  (cytoplasm)
   Genes: GPI
   Evidence: PMID 19064002, 2241164, 8530082

13. phosphofructokinase, EC 2.7.1.11
   ATP(4-) + D-fructose 6-phosphate(2-) => ADP(3-) + proton + keto-D-fructose 1,6-bisphosphate  (cytoplasm)
   Genes: PFKP or PFKL or PFKP and PFKL or PFKP and PFKM or PFKM or PFKP and PFKL or PFKL or PFKL and PFKM or PFKM and PFKL

14. fructose-bisphosphate aldolase, EC 4.1.2.13
   keto-D-fructose 1,6-bisphosphate <=> glycerone phosphate(2-) + glyceraldehyde 3-phosphate(2-)  (cytoplasm)
   Genes: ALDOA or ALDOB or ALDOC
   Evidence: PMID 12626877, 6765112
   Note: 6765112 - fluorescence of presence in human brain

15. triose-phosphate isomerase, EC 5.3.1.1
   glycerone phosphate(2-) <=> glyceraldehyde 3-phosphate(2-)  (cytoplasm)
   Genes: TPI1
   Evidence: PMID 18456264, 18840520, 2579079, 999837
   Note: SMP. 18840520 - expression data; 18456264 - protein purification; 2579079 - genetic, homology; 999837 - biochemical

16. fructose-bisphosphatase, EC 3.1.3.11
   water + keto-D-fructose 1,6-bisphosphate => hydrogenphosphate + D-fructose 6-phosphate(2-)  (cytoplasm)
   Genes: FBP1 or FBP2
   Evidence: PMID 9678974

17. phosphoglucomutase, EC 5.4.2.2
   alpha-D-glucose 1-phosphate(2-) <=> D-glucopyranose 6-phosphate(2-)  (cytoplasm)
   Genes: PGM1 or PGM2
   Evidence: PMID 4829444

18. L-lactate dehydrogenase, EC 1.1.1.27
   NAD(1-) + (S)-lactate <=> proton + pyruvate + NADH(2-)  (cytoplasm)
   Genes: LDHAL6B or LDHAL6A or UEVLD or (LDHA and LDHB) or LDHA or LDHB or LDHC
   Evidence: PMID 11377399, 15240094, 2440048
   Note: Also see LDL_D

19. aldehyde dehydrogenase (acetaldehyde, NADP), EC 1.2.1.4
   water + NADP(3-) + acetaldehyde => 2 proton + NADPH(4-) + acetate  (cytoplasm)
   Genes: ALDH1A2 or ALDH3A2 or ALDH3A1 or ALDH1B1 or ALDH3B1 or ALDH3B2 or ALDH9A1
   Evidence: PMID 12616643
   Note: See also ALDH1 (1.2.1.3); r0177

20. ethanol monooxygenase
   dioxygen + proton + NADPH(4-) + ethanol => 2 water + NADP(3-) + acetaldehyde  (cytoplasm)
   Genes: CYP2E1
   Evidence: PMID 10620320, 17084996, 17084997
   Note: NCD. 10620320 - expression, fluorescence; 17084997 - biochemical

21. alcohol dehydrogenase (ethanol, NADP), forward reaction, EC 1.1.1.2
   NADP(3-) + ethanol => proton + NADPH(4-) + acetaldehyde  (cytoplasm)
   Genes: AKR1A1
   Evidence: PMID 11003211, 14576493, 19382904, 19382905

22. aldehyde dehydrogenase (acetylaldehyde, NAD), mitochondrial, EC 1.2.1.3
   water + NAD(1-) + acetaldehyde => 2 proton + NADH(2-) + acetate  (mitochondrion)
   Genes: ALDH2 or ALDH1B1
   Evidence: PMID 18983992, 18983993, 19382904, 19382905

23. acetyl-CoA synthetase, EC 6.2.1.1
   coenzyme A(4-) + ATP(4-) + acetate => acetyl-CoA(4-) + AMP(2-) + diphosphate(3-)  (mitochondrion)
   Genes: ACSS1
   Evidence: PMID 11150295, 4326157

24. catalase A, peroxisomal (ethanol), EC 1.11.1.6
   hydrogen peroxide + ethanol => acetaldehyde + 2 water  (peroxisome)
   Genes: CAT
   Evidence: PMID 19382904, 19382905, 8769411

25. enolase, EC 4.2.1.11
   2-phosphonato-D-glycerate(3-) <=> water + phosphoenolpyruvate  (cytoplasm)
   Genes: ENO1 or ENO3 or ENO3 or ENO2
   Evidence: PMID 5939, 6626557

26. GTP:pyruvate O2-phosphotransferase Purine metabolism EC:2.7.1.40
   proton + phosphoenolpyruvate + GDP(3-) => pyruvate + GTP(4-)  (cytoplasm)
   Genes: PKLR
   Evidence: PMID 1009117, 7154942

27. Phosphoenolpyruvate carboxykinase (GTP), EC 4.1.1.32
   oxaloacetate(2-) + GTP(4-) => carbon dioxide + phosphoenolpyruvate + GDP(3-)  (cytoplasm)
   Genes: PCK1
   Evidence: PMID 17211624, 17888579, 17888580, 8325643
   Note: 17888579 - kinetic characterization of human cytosolic form; 8325643 - homology to rat; 17211624 - immunohistochemistry for expression

28. CTP:pyruvate O2-phosphotransferase EC:2.7.1.40
   proton + phosphoenolpyruvate + CDP(3-) => pyruvate + CTP(4-)  (cytoplasm)
   Genes: PKLR
   Evidence: PMID 1009117, 7154942

29. UTP:pyruvate O2-phosphotransferase EC:2.7.1.40
   proton + UDP(3-) + phosphoenolpyruvate => pyruvate + UTP(4-)  (cytoplasm)
   Genes: PKLR
   Evidence: PMID 1009117, 7154942

30. dATP:pyruvate O2-phosphotransferase Purine metabolism EC:2.7.1.40
   proton + phosphoenolpyruvate + dADP(3-) => pyruvate + dATP(4-)  (cytoplasm)
   Genes: PKLR
   Evidence: PMID 1009117, 7154942

31. Glycolysis / Glyconeogenesis EC:2.7.1.1
   dATP(4-) + D-glucopyranose => proton + dADP(3-) + D-glucopyranose 6-phosphate(2-)  (cytoplasm)
   Genes: GCK or HK1 or HK2 or HK3
   Evidence: PMID 16906315, 7061426, 7150652, 8717435

32. dATP:pyruvate O2-phosphotransferase Purine metabolism EC:2.7.1.40
   proton + phosphoenolpyruvate + dGDP(2-) => pyruvate + dGTP  (cytoplasm)
   Genes: PKLR
   Evidence: PMID 1009117, 7154942

33. pyruvate dehydrogenase, EC 2.3.1.12
   coenzyme A(4-) + NAD(1-) + pyruvate => carbon dioxide + NADH(2-) + acetyl-CoA(4-)  (mitochondrion)
   Genes: (PDHX and DLAT and DLD and PDHA1 and PDHB) or (PDHX and DLAT and DLD and PDHA2 and PDHB)
   Evidence: PMID 12372595, 16436377
   Note: 12372595 - expression; 16436377 - biochemical, tissue-specific

34. Phosphoenolpyruvate carboxykinase (GTP), EC 4.1.1.32
   GTP(4-) + oxaloacetate(2-) => carbon dioxide + GDP(3-) + phosphoenolpyruvate  (mitochondrion)
   Genes: PCK1 or PCK2
   Evidence: PMID 8645161

35. (S)-Lactate:NAD+ oxidoreductase Glycolysis / Gluconeogenesis / Pyruvate metabolism EC:1.1.1.27
   NAD(1-) + (S)-lactate <=> proton + NADH(2-) + pyruvate  (peroxisome)
   Genes: LDHA or LDHB
   Evidence: PMID 12042361, 17045662, 7449128, 9927705

36. sn-Glycerol-3-phosphate:NAD+ 2-oxidoreductase Glycerophospholipid metabolism EC:1.1.1.8
   NAD(1-) + sn-glycerol 3-phosphate(2-) <=> proton + NADH(2-) + glycerone phosphate(2-)  (peroxisome)
   Genes: GPD1
   Evidence: PMID 17045662, 7772607

37. Glycolysis / Glyconeogenesis EC:2.7.1.1
   ITP(3-) + D-glucopyranose => proton + IDP(3-) + D-glucopyranose 6-phosphate(2-)  (cytoplasm)
   Genes: GCK or HK1 or HK2 or HK3
   Evidence: PMID 16906315, 7061426, 7150652, 8717435

38. glycerol-3-phosphate dehydrogenase (FAD), mitochondrial, EC 1.1.99.5
   FAD [mitochondrion] + sn-glycerol 3-phosphate(2-) [cytoplasm] => FADH2(2-) [mitochondrion] + glycerone phosphate(2-) [cytoplasm]
   Genes: GPD2
   Evidence: PMID 11385633, 8549872
   Note: replaces old version which contains redundant metabolite (gly3p) NCD split compartmentation NJ

39. Carbamoyl phosphate phosphotransferase, endoplasmic reticulum
   proton + carbamoyl phosphate(2-) + D-glucopyranose => carbon dioxide + D-glucopyranose 6-phosphate(2-) + ammonium  (endoplasmic reticulum)
   Genes: G6PC3 or G6PC2 or G6PC1
   Evidence: PMID 11946414, 8384451
   Note: See PMID: 11946414 NCD

40. glucose-6-phosphate phosphatase, edoplasmic reticular, EC 3.1.3.9
   water + D-glucopyranose 6-phosphate(2-) => D-glucopyranose + hydrogenphosphate  (endoplasmic reticulum)
   Genes: G6PC3 or G6PC2 or G6PC1
   Evidence: PMID 10078553, 11297555, 12370122, 12965222, 13129915, 15044018, 8211187, 8407995, 9497333

Genes: ACSS2, AACS, ACSS1, ACYP1, ACYP2, RWDD2A, ADHFE1, ADH1A, ADH1B, ADH1C, ADH4, ADH5, ADH6, ADH7, PTGR3, AKR1A1, ALDH1A2, ALDH1A1, ALDH3A2, ALDH3A1, ALDH1B1, ALDH1A3, ALDH3B1, ALDH3B2, ALDH9A1, ALDH7A1, ALDH2, CAT, G6PC3, G6PC2, G6PC1, BPGM, PGAM1, PGAM2, ENO1, ENO3, ENO2, CYP2E1, ALDOA, ALDOB, ALDOC, FBP1, FBP2, GAPDHS, GAPDH, HKDC1, GCK, HK1, HK2, HK3, LDHAL6B, LDHAL6A, UEVLD, LDHA, LDHB, LDHC, PDHX, DLAT, DLD, PDHA1, PDHB, PDHA2, PCK1, PCK2, PFKP, PFKL, PFKM, GPI, PGK1, PGK2, PGM1, PGM2, PKM, PKLR, TPI1, GPD1, GPD2

Subsystem: Glycolysis/gluconeogenesis